N-cyclopropylmelamine degradation

Organisms with evidence: not recorded in this copy
Source: MetaCyc
The source copy stores no step order; order and directions below are inferred from shared metabolites.

Steps:
1. H+ + N-cyclopropylmelamine + H2O => N-cyclopropylammeline + ammonium (RXN-8018)
   enzyme: N-cyclopropylmelamine deaminase, gene not recorded
2. H+ + N-cyclopropylammeline + H2O => N-cyclopropylammelide + ammonium (RXN-8019)
   enzyme: N-cyclopropylammeline deaminase, gene not recorded
3. H+ + N-cyclopropylammelide + H2O => cyanuric acid + cyclopropylamine (RXN-8020)
   enzyme: N-cyclopropylammelide alkylamino hydrolase, gene not recorded

Identifier: PWY-5171
Pathway class: s-Triazine Degredation
Expected taxonomic range: Pseudomonadota
